A microbial biotransformation rule
Aerobic Likelihood: Very likely
EAWAG-BBD Reaction(s):
- Ascopyrone M (OC[C@H]1OCC(=O)C(O)=C1) => Ascopyrone P (OC[C@@H]1CC(=O)C(O)=CO1); catalysed by ascopyrone P tautomerase (EC 5.3.3.15); reference: Yu S, Refdahl C, Lundt I. Biochim Biophys Acta (2004) 1672(2): 120-9.
- Ascopyrone P (OC[C@@H]1CC(=O)C(O)=CO1) => Ascopyrone T (OC[C@@H]1CC(=O)C(=O)CO1); catalysed by no enzyme named; reference: Yu S. IUBMB Life (2008) 60(12): 798-809.
- 1,2,4-Benzenetriol (Oc1ccc(O)c(O)c1) + O2 => Maleylacetate ([O-]C(=O)CC(=O)\C=C/C([O-])=O); catalysed by hydroxyquinol 1,2-dioxygenase (EC 1.13.11.37); rule bt0254: vic-Dihydroxyaromatic to intradiol ring cleavage; reference: Jain RK, Dreisbach JH, Spain JC. Appl Environ Microbiol (1994) 60(8): 3030-2.
- 4-Carboxy-2-hydroxy-6-methoxy-6-oxohexa-2,4-dienoate (COC(=O)\C=C(/C=C(\O)C([O-])=O)\C([O-])=O) + H2O => 4-Oxalomesaconate ([O-]C(=O)\C=C(/CC(=O)C([O-])=O)C([O-])=O) + CH3OH + H+; catalysed by CHMOD hydrolase (EC 3.1.1.-); via [4-Carboxy-2-hydroxyhexa-2,4-dienedioate]; rule bt0024: Ester to Alcohol + Carboxylate; reference: Kasai D, Masai E, Miyauchi K, Katayama Y, Fukuda M. J Bacteriol (2005) 187(15): 5067-74.
- 1,2-Dihydro-1,2-acenaphthylenediol (OC1C(O)c2cccc3cccc1c23) => 1-Hydroxy-2-ketoacenaphthene (OC1C(=O)c2cccc3cccc1c23) + 2H+ + 2e-; catalysed by 1,2-dihydro-1,2-acenaphthylenediol dehydrogenase (EC 1.3.-.-); rule bt0255: vic-Dihydrodihydroxyaromatic to vic-Dihydroxyaromatic; reference: Poonthrigpun S, Pattaragulwanit K, Paengthai S, Kriangkripipat T, Juntongjin K, Thaniyavarn S, Petsom A, Pinphanichakarn P. Appl Environ Microbiol (2006) 72(9): 6034-9.
- Dihydrophloroglucinol (OC1CC(O)=CC(=O)C1) + OH- => 3-Hydroxy-5-oxohexanoate (CC(=O)CC(O)CC([O-])=O); catalysed by dihydrophloroglucinol hydrolase (EC 3.7.1.-); rule bt0373: 1,3-Diketone to Ketone + Carboxylate; reference: Armstrong SM, Patel TR. J Basic Microbiol (1994) 34(2): 123-35.
- (2Z)-2,4-Dihydroxydec-2-enedioate (OC(CCCCCC([O-])=O)\C=C(\O)C([O-])=O) => Pyruvate (CC(=O)C([O-])=O) + 7-Oxoheptanoate ([O-]C(=O)CCCCCC=O); catalysed by (2Z)-2,4-dihydroxydec-2-enedioate aldolase (EC 4.1.3.-); rule bt0043: 2-Oxo-4-hydroxycarboxylate to Aldehyde + Pyruvate; reference: Hernaez MJ, Floriano B, Rios JJ, Santero E. Appl Environ Microbiol (2002) 68(10): 4841-6.
- (2E,4E)-2-Hydroxyhexa-2,4-dienoate (C\C=C\C=C(\O)C([O-])=O) + H2O => 4-Hydroxy-2-oxohexanoate (CCC(O)CC(=O)C([O-])=O); catalysed by 2-hydroxyhexa-2,4-dienoate hydratase (EC 4.2.1.132); rule bt0021: 1-Oxo 2- or 3-ene derivative to 1-Oxo-3-hydroxy derivative; reference: Horinouchi M, Hayashi T, Koshino H, Kurita T, Kudo T. Appl Environ Microbiol (2005) 71(9): 5275-81.
- 2-Pyrone-4,6-dicarboxylate ([O-]C(=O)c1cc(oc(=O)c1)C([O-])=O) + H2O => 4-Oxalomesaconate ([O-]C(=O)\C=C(/CC(=O)C([O-])=O)C([O-])=O) + H+; catalysed by 2-pyrone-4,6-dicarboxylate hydrolase (EC 3.1.1.57); rule bt0024: Ester to Alcohol + Carboxylate; reference: Masai E, Shinohara S, Hara H, Nishikawa S, Katayama Y, Fukuda M. J Bacteriol (1999) 181(1): 55-62.
- 2,3,5-Trihydroxytoluene (Cc1cc(O)cc(O)c1O) + O2 => 2,4,6-Trioxoheptanoate (CC(=O)CC(=O)CC(=O)C([O-])=O); catalysed by trihydroxytoluene dioxygenase (EC 1.13.11.-); rule bt0008: vic-Dihydroxybenzenoid to extradiol ring cleavage; reference: Chapman PJ, Ribbons DW. J Bacteriol (1976) 125(3): 975-84.
Similarities:
bt0231: 2-Hydroxy-2,4-diene derivative --> 2-Oxo-3-ene derivative
Enzymes whose known reactions match this rule in silico (enviLink): L-gulonolactone oxidase (EC 1.1.3.8).

Rule bt0044: Enol -> Keto.